Regulon: NifA regulon
Species: Rhizobium leguminosarum bv. viciae 3841
Database: RegPrecise 3
Biological process: Nitrogen fixation
Regulator family: Fis
Regulator locus tag: pRL100196
Regulog: NifA - Rhizobiales
Regulator type: Transcription factor
Regulation mode: activator
Size: 11 genes in 2 operons
Method: comparative genomics reconstruction; positions are relative to the first gene's start codon

Regulated operons:
Operon nifH-nifD-nifK-nifE-nifN
  Sites: GGTCAGATATTCGACA at -231 (score 4.3); TGTCGGTTACGTGACA at -202 (score 4.8)
  nifH (pRL100162): Nitrogenase (molybdenum-iron) reductase and maturation protein NifH
  nifD (pRL100161): Nitrogenase (molybdenum-iron) alpha chain (EC 1.18.6.1)
  nifK (pRL100160): Nitrogenase (molybdenum-iron) beta chain (EC 1.18.6.1)
  nifE (pRL100159): Nitrogenase FeMo-cofactor scaffold and assembly protein NifE
  nifN (pRL100158): Nitrogenase FeMo-cofactor scaffold and assembly protein NifN
Operon fixB-fixA-fixC-fixX-nifA-nifB
  Site: TGTCGGCAACCCTACA at -148 (score 4.9)
  fixB (pRL100200): Electron transfer flavoprotein, beta subunit
  fixA (pRL100199): Electron transfer flavoprotein, alpha subunit
  fixC (pRL100198): Electron-transferring-flavoprotein dehydrogenase
  fixX (pRL100197): Ferredoxin-like protein, FixX
  nifA (pRL100196): Nitrogen fixation transcriptional regulator NifA, Fis family
  nifB (pRL100195): Nitrogenase FeMo-cofactor synthesis FeS core scaffold and assembly protein NifB
